MNXR145239: 2,3-dihydroxypheylpropionate 1,2-dioxygenase

Reaction: 2-hydroxy-6-oxonona-2,4-dienedioic acid = H(+) + O2 + 3-(2,3-dihydroxyphenyl)propanoate
Mass and charge balanced.
Compounds:
- 2-hydroxy-6-oxonona-2,4-dienedioic acid (MNXM1107974; chebi:17367), C9H10O6, charge 0, SMILES O=C(O)CCC(=O)C=CC=C(O)C(=O)O
- H(+) (MNXM1; mnx:PROTON), H, charge 1, SMILES [H+]
- O2 (MNXM735438; chebi:15379), O2, charge 0, SMILES O=O
- 3-(2,3-dihydroxyphenyl)propanoate (MNXM826; chebi:46951), C9H9O4, charge -1, SMILES O=C([O-])CCC1=C(O)C(O)=CC=C1
EC numbers: 1.13.11.16 (3-carboxyethylcatechol 2,3-dioxygenase)

The same reaction in each source database:
- BiGG HPPPNDO (2,3-dihydroxypheylpropionate 1,2-dioxygenase): H+ + 2-Hydroxy-6-oxonona-2,4-diene-1,9-dioate = 3-(2,3-Dihydroxyphenyl)propanoate + O2 O2
- BiGG HPPPNDO_1 (2,3-dihydroxypheylpropionate 1,2-dioxygenase): 2-Hydroxy-6-oxonona-2,4-diene-1,9-dioate = 3-(2,3-Dihydroxyphenyl)propanoate + O2 O2
- SABIO-RK 4072: O2 + 3-(2,3-Dihydroxyphenyl)propanoate = 2-Hydroxy-6-oxonona-2,4-diene-1,9-dioate
- VMH HPPPNDO: O2 + 3-(2,3-Dihydroxyphenyl)propanoate => h + 2-Hydroxy-6-oxonona-2,4-diene-1,9-dioate
